Organism: Homo sapiens

Steps in order:

Step 1. Formation of MSH2:MSH6 Complex
Inputs: 2 ADP + MSH6 + MSH2
Outputs: MSH2:MSH6:ADP
Compartment: nucleoplasm
MSH2 and MSH6 are mismatch DNA repair genes that act together as a heterodimer. The MSH6 subunit is responsible for binding the mismatch, which activates MSH2:MSH6 to exchange ADP for ATP, adopt the conformation to allow movement on the DNA, and interact with downstream effectors.
Where:
  MSH2:MSH6:ADP = complex of 2 ADP, MSH6, MSH2
Evidence (PubMed): 8128251
Follows, from another pathway: TP53 and AP-1 stimulate MSH2 expression
Followed by: step 2

Step 2. MutSalpha binds mismatch or 1-2 base insertion/deletion loop
Inputs: DNA containing mismatch or 1-2 base IDL + MSH2:MSH6:ADP
Outputs: MSH2:MSH6:ADP:DNA containing 1-2 base mismatch
Compartment: nucleoplasm
The MSH2:MSH6 (MutSalpha) heterodimer binds single base mismatches and insertion or deletion loops (IDLs) of 1-2 bases (Drummond et al. 1997, Genschel et al. 1998, Gradia et al. 2000, Zhang et al. 2005, Constantin et al. 2005, Tian et al. 2009, reviewed in Edelbrock et al. 2013). The MSH6 subunit contains a Phe-X-Glu motif that binds the mismatched base (Dufner et al 2000, Warren et al. 2007). During replication most nuclear MSH2:MSH6 is observed to colocalize with PCNA via an interaction between PCNA and MSH6 at replication forks during S phase (Kleczkowska et al. 2001), presumably coupling mismatch repair to DNA replication. The MSH6 subunit of MSH2:MSH6 also binds histone H3 methylated at lysine-36, which is enriched in chromatin during G1 and early S phase (Li et al. 2013).
Where:
  MSH2:MSH6:ADP:DNA containing 1-2 base mismatch = complex of DNA containing mismatch or 1-2 base IDL, MSH2:MSH6:ADP
Evidence (PubMed): 11274057, 9294177, 9677427, 16188885, 20160730, 10660545, 23622243, 19228687, 23391514, 10938287, 16143102, 17531815
Followed by: step 3

Step 3. MSH2:MSH6 exchanges ADP for ATP
Inputs: 2 ATP + MSH2:MSH6:ADP:DNA containing 1-2 base mismatch
Outputs: 2 ADP + MSH2:MSH6:ATP:DNA containing 1-2 base mismatch
Compartment: nucleoplasm
After binding a mismatch, the MSH2:MSH6 (MutSalpha) heterodimer exchanges ADP for ATP, which alters its conformation to a sliding clamp or molecular switch able to diffuse in one direction along duplex DNA (Gradia et al. 1997, Blackwell et al. 1998, Gradia et al. 1999, Gradia et al. 2000). Each heterodimer can bind 2 molecules of ATP or ADP or a combination of ADP and ATP. The affinities and hydrolysis rates of the binding sites differ (Tian et al. 2009, Heinen et al. 2011). However, the exact location of a given adenosine at a given binding location and the conferred function is unclear but believed to control downstream events. Hydrolysis of the ATP by MSH2:MSH6 is not required for mismatch binding but is required for subsequent mismatch repair (Gu et al. 1998, Tian et al. 2009, Geng et al. 2012).
Where:
  MSH2:MSH6:ATP:DNA containing 1-2 base mismatch = complex of MSH2:MSH6:ATP, DNA containing mismatch or 1-2 base IDL
  MSH2:MSH6:ATP = complex of MSH6, MSH2, 2 ATP
Evidence (PubMed): 9428522, 10660545, 9822680, 19228687, 22277660, 10078208, 21937421, 9469823
Followed by: step 5

Step 4. Formation of MSH1:PMS2 Complex
Inputs: PMS2 + MLH1
Outputs: MLH1:PMS2
Compartment: nucleoplasm
The heterodimer of MLH1 and PMS2 and is required for mismatch repair. The complex is known as MutL with mutations causing deficiencies in DNA mismatch repair.
Where:
  MLH1:PMS2 = complex of PMS2, MLH1
Evidence (PubMed): 8128251
Follows, from another pathway: TP53 stimulates PMS2 expression; TP53 stimulates MLH1 expression
Followed by: step 5

Step 5. MutSalpha binds ATP and recruits MutLalpha to mismatch
Inputs: PCNA homotrimer + MLH1:PMS2 + MSH2:MSH6:ATP:DNA containing 1-2 base mismatch
Outputs: MutLalpha:MutSalpha:ATP:PCNA:DNA with 1-2 base mismatch
Compartment: nucleoplasm
After being activated by a mismatch, MSH2:MSH6 (MutSalpha) recruits MLH1:PMS2 (MutLalpha) to form a ternary complex with mismatched DNA (Gu et al. 1998, Blackwell et al. 2001, Plotz et al. 2002). As inferred from yeast, multiple MLH1:PMS2 complexes may be loaded at each mismatch (Hombauer et al. 2011). MSH2:MSH6 and MLH1:PMS2 interact with PCNA (Gu et al. 1998, Clark et al. 2000, Kleczkowska et al. 2001, Zhang et al. 2005, Constantin et al. 2005, Iyer et al. 2008, Masih et al. 2008, Iyer et al. 2010). The binding sites for MLH1:PMS2 and PCNA are distinct on MSH2:MSH6 so it is possible that both can bind simultaneously (Iyer et al. 2010). The interaction with PCNA appears to direct the orientation of the repair complex so as to determine which strand will be used as template and which strand will be repaired. In vivo, the recently replicated strand is repaired. In vitro, the strand containing a nick is repaired (Zhang et al. 2005, Constantin et al. 2005), possibly due to the ability of the nick to orient the loading of PCNA onto DNA by RFC (Pluciennik et al. 2010).
Where:
  PCNA homotrimer = complex of 3 PCNA
  MutLalpha:MutSalpha:ATP:PCNA:DNA with 1-2 base mismatch = complex of PCNA homotrimer, MSH2:MSH6:ATP, MLH1:PMS2, DNA containing mismatch or 1-2 base IDL
Evidence (PubMed): 11274057, 16188885, 11809883, 18326858, 11005803, 17984070, 11441019, 16143102, 22118461, 20154325, 20713735, 9469823
Followed by: step 6

Step 6. MLH1:PMS2 makes single strand incision near 1-2 base mismatch
Inputs: MutLalpha:MutSalpha:ATP:PCNA:DNA with 1-2 base mismatch
Outputs: MutLalpha:MutSalpha:ATP:PCNA:DNA with 1-2 base mismatch and single strand incision
Compartment: nucleoplasm
Enzyme or catalyst: MutLalpha:MutSalpha:ATP:PCNA:DNA with 1-2 base mismatch, endonuclease activity (active unit: PMS2)
The latent endonuclease activity of MLH1:PMS2 (MutLalpha) is activated by interaction with MSH2:MSH6 and PCNA (Kadyrov et al 2006). MLH1:PMS2 makes a nick in the replicated strand of DNA. As inferred from yeast, more than one MLH1:PMS2 may bind per MSH2:MSH6 (Hombauer et al. 2011). Strand selection of the nick is determined by interaction with PCNA, though the exact mechanism is unknown (Pluciennik et al 2010).
Where:
  MutLalpha:MutSalpha:ATP:PCNA:DNA with 1-2 base mismatch and single strand incision = complex of DNA containing 1-2 base mismatch and single-strand incision, PCNA homotrimer, MSH2:MSH6:ATP, MLH1:PMS2
Evidence (PubMed): 16188885, 16873062, 16143102, 22118461, 20713735
Followed by: step 7

Step 7. EXO1 interacts with MSH2:MSH6 (MutSalpha) and MLH1:PMS2 (MutLalpha)
Inputs: MutLalpha:MutSalpha:ATP:PCNA:DNA with 1-2 base mismatch and single strand incision + EXO1
Outputs: EXO1:MutLalpha:MutSalpha:ATP:PCNA:DNA with 1-2 base mismatch and single strand incision
Compartment: nucleoplasm
EXO1 interacts with MSH2 and MLH1 (and therefore is presumed to interact with their respective heterodimers MSH2:MSH6 and MLH1:PMS2), forming a ternary complex with MLH1:PMS2 (Nielsen et al. 2004). EXO1 also interacts with PCNA in S phase (Nielsen et al. 2004, Zhang et al. 2005, Constantin et al. 2005, Knudsen et al. 2007, Liberti et al. 2011)
Where:
  EXO1:MutLalpha:MutSalpha:ATP:PCNA:DNA with 1-2 base mismatch and single strand incision = complex of EXO1, DNA containing 1-2 base mismatch and single-strand incision, PCNA homotrimer, MSH2:MSH6:ATP, MLH1:PMS2
Evidence (PubMed): 17426132, 16188885, 20970388, 16143102, 14676842
Followed by: step 8

Step 8. EXO1 interacting with MSH2:MSH6 excises single strand DNA containing a mismatch
Inputs: RPA heterotrimer + EXO1:MutLalpha:MutSalpha:ATP:PCNA:DNA with 1-2 base mismatch and single strand incision
Outputs: RPA:DNA containing single strand gap
Compartment: nucleoplasm
Enzyme or catalyst: EXO1:MutLalpha:MutSalpha:ATP:PCNA:DNA with 1-2 base mismatch and single strand incision, 5'-3' exonuclease activity (active unit: EXO1)
EXO1 exonucleolytically degrades the strand being repaired in a 5' to 3' direction (Genschel et al. 2002, Genschel and Modrich 2003, Dzantiev et al. 2004, Zhang et al. 2005, Constantin et al. 2005, Genschel and Modrich 2006, Orans et al. 2011) to create a single -stranded gap extending 90-170 nucleotides beyond the mismatch (Fang and Modrich 1993). Interaction of MSH2:MSH6 (MutSalpha) with EXO1 reduces the exonuclease activity of EXO1 on correctly paired DNA duplexes (Orans et al. 2011). MLH1:PMS2 limits the length of excisions by EXO1 (Zhang et al. 2005). EXO1 also forms a complex with PCNA during S phase (Liberti et al. 2011). RPA binds the resulting single-stranded DNA (Lin et al. 1998, Ramilo et al. 2002, Zhang et al. 2005, reviewed in Iftode et al. 1999).
Where:
  RPA heterotrimer = complex of RPA2, RPA1, RPA3
  RPA:DNA containing single strand gap = complex of RPA heterotrimer, DNA containing single strand gap 150-1000 bp
Evidence (PubMed): 8505312, 16188885, 15225546, 9430682, 16793375, 11809771, 10473346, 16143102, 14636568, 11884592, 21496642
Followed by: step 9

Step 9. DNA polymerase delta polymerizes DNA across single stranded gap
Inputs: RPA:DNA containing single strand gap + dGTP + dATP + TTP + dCTP
Outputs: RPA heterotrimer + DNA containing single strand nick (5' phosphate, 3' hydroxyl)
Compartment: nucleoplasm
Enzyme or catalyst: DNA Polymerase delta tetramer, DNA-directed DNA polymerase activity (EC 2.7.7.7)
DNA polymerase delta synthesizes DNA across a single-stranded gap during mismatch repair (Longley et al. 1997, Zhang et al. 2005, Constantin et al. 2005, reviewed in Prindle and Loeb 2012). RPA stimulates the activity of DNA polymerase delta (Dong et al. 1999). DNA polymerase delta does not displace strands during synthesis (Randahl et al. 1988).
Where:
  TTP = dTTP(4-)
  DNA Polymerase delta tetramer = complex of POLD2, POLD4, POLD3, POLD1
Evidence (PubMed): 9882630, 16188885, 23065663, 2842325, 16143102, 9099749
Follows, from another pathway: EXO1 interacting with MSH2:MSH3 excises DNA strand containing an insertion/deletion loop (IDL)
Followed by: step 10

Step 10. DNA ligase I ligates single stranded nick in double stranded DNA
Inputs: ATP + DNA containing single strand nick (5' phosphate, 3' hydroxyl)
Outputs: PPi + AMP + Repaired double-stranded DNA
Compartment: nucleoplasm
Enzyme or catalyst: LIG1, DNA ligase activity (EC 6.5.1)
LIG1 (DNA ligase I) catalyzes the formation of a phosphodiester bond between a 3' hydroxyl group and a 5' phosphate group to form an intact DNA strand (Bhat and Grossman 1986). ATP is hydrolyzed to AMP and pyrophosphate in a reaction mechanism that involves adenylylation of a lysine residue of the enzyme, transfer of the adenylyl group to the 5' phosphate of DNA, and nick sealing by nucleophilic attack of the 3' hydroxyl group on the adenylylated 5' phosphate (Taylor et al. 2011, reviewed in Tomkinson et al. 2006). RPA stimulates the activity of LIG1 about 15-fold (Ranalli et al. 2002). LIG1 is recruited to repair sites by interaction with PCNA (Mortusewicz et al. 2006). Ligation is the final step in mismatch repair (Zhang et al. 2005, Constantin et al. 2005).
Evidence (PubMed): 16188885, 16855289, 3004351, 11698410, 16143102, 21561855, 16464020

Participating genes (14): EXO1, LIG1, MLH1, MSH2, MSH6, PCNA, PMS2, POLD1, POLD2, POLD3, POLD4, RPA1, RPA2, RPA3

Name of the pathway: Mismatch repair (MMR) directed by MSH2:MSH6 (MutSalpha)
Reactome R-HSA-5358565; GO: mismatch repair (GO:0006298)

Parent pathway: MMR

MSH2:MSH6 (MutSalpha) binds single base mismatches and unpaired loops of 1-2 nucleotides (reviewed in Edelbrock et al. 2013). Human cells contain about 6-fold more MSH2:MSH6 than MSH2:MSH3 (MutSbeta), which mediates repair of larger mismatches, and an imbalance in the ratio can cause a mutator phenotype (Drummond et al. 1997, Marra et al. 1998). The MSH6 subunit is responsible for binding the mismatch, which activates MSH2:MSH6 to exchange ADP for ATP, adopt the conformation to allow movement on the DNA, and interact with downstream effectors PCNA, MLH1:PMS2 and EXO1. The interaction with PCNA initiates excision of the recently replicated strand. MLH1:PMS2 has endonucleolytic activity and makes a nick that is enlarged to a gap of hundreds of nucleotides by EXO1. DNA is polymerized across the gap by DNA polymerase delta and the remaining nick is sealed by DNA ligase I.
Evidence (PubMed): 9294177, 23391514, 9671718